Organism: Homo sapiens
Source: CollecTRI2 (part 1 of 2)
Regulator class: DNA-binding transcription factor
Content: signed links from curated resources and from text mining of abstracts (ExTRI2); counts in brackets are statements of an increase or a decrease

Activated targets (143):
- GADD45A (growth arrest and DNA damage inducible alpha): ExTRI2; PMID 23476008, 35915803, 9566896
- REN (renin): ExTRI2, SIGNOR, GEREDB (2 up, 5 down); PMID 18496514, 28966119
- PLA2G2A (phospholipase A2 group IIA): ExTRI2; PMID 37291944
- POU6F2 (POU class 6 homeobox 2): ExTRI2; PMID 17164647
- LHCGR (luteinizing hormone/choriogonadotropin receptor): ExTRI2; PMID 24571983
- CD59 (CD59 molecule (CD59 blood group)): ExTRI2; PMID 25052599
- SULF1 (sulfatase 1): ExTRI2 (2 up, 0 down); PMID 19797313, 20855470, 21719793, 30379099
- CCNG1 (cyclin G1): ExTRI2; PMID 11573961
- CDH5 (cadherin 5): ExTRI2 (5 up, 0 down); PMID 20811903
- CKM (creatine kinase, M-type): TRRUST; PMID 8389468
- IL1B (interleukin 1 beta): ExTRI2 (2 up, 0 down); PMID 34162155, 34697144
- AOC1 (amine oxidase copper containing 1): ExTRI2 (2 up, 0 down); PMID 25037221
- KIT (KIT proto-oncogene, receptor tyrosine kinase): ExTRI2; PMID 25510679, 33919406
- GAS1 (growth arrest specific 1): ExTRI2 (4 up, 0 down); PMID 27453337, 25804736
- TP53 (tumor protein p53): ExTRI2, TFactS (5 up, 1 down); PMID 30666161, 34055051, 31694597, 11852808, 7657166, 24490140
- EPOR (erythropoietin receptor): ExTRI2, GEREDB, NTNU Curated (6 up, 0 down); PMID 18424770
- SCEL (sciellin): ExTRI2; PMID 19797313
- CD14 (CD14 molecule): TRRUST; PMID 9484784
- SMOC1 (SPARC related modular calcium binding 1): ExTRI2; PMID 19842175
- QPRT (quinolinate phosphoribosyltransferase): ExTRI2 (2 up, 0 down); PMID 27889611
- STAT3 (signal transducer and activator of transcription 3): ExTRI2; PMID 16912181
- SOX9 (SRY-box transcription factor 9): ExTRI2 (7 up, 0 down); PMID 29042436, 16877546, 23325811, 17540364, 19549635
- TEK (TEK receptor tyrosine kinase): ExTRI2; PMID 24810959
- PTCH1 (patched 1): ExTRI2 (2 up, 0 down); PMID 24803588
- TIGIT (T cell immunoreceptor with Ig and ITIM domains): ExTRI2; PMID 31376919
- ESR1 (estrogen receptor 1): ExTRI2 (2 up, 0 down); PMID 20944147, 22737185, 24596380
- ZNF423 (zinc finger protein 423): ExTRI2 (2 up, 0 down); PMID 34846543
- IFNA17 (interferon alpha 17): ExTRI2; PMID 37291944
- PDGFRB (platelet derived growth factor receptor beta): ExTRI2; PMID 21343363
- TSPAN7 (tetraspanin 7): ExTRI2 (2 up, 0 down); PMID 22587803, 14633590
- ANGPT1 (angiopoietin 1): ExTRI2; PMID 24810959
- IL24 (interleukin 24): ExTRI2 (3 up, 0 down); PMID 35915803
- WNT4 (Wnt family member 4): ExTRI2, GEREDB, NTNU Curated (6 up, 1 down); PMID 12082525, 20161747, 22465478, 21871842, 31880532, 37916284, 27990711, 30518531 and 1 more
- CYP17A1 (cytochrome P450 family 17 subfamily A member 1): ExTRI2; PMID 25336526, 24571983
- FASLG (Fas ligand): ExTRI2 (4 up, 0 down); PMID 23832418
- CFLAR (CASP8 and FADD like apoptosis regulator): ExTRI2 (2 up, 0 down); PMID 23142971
- DSP (desmoplakin): ExTRI2; PMID 33726497
- BCL2L2 (BCL2 like 2): ExTRI2 (2 up, 0 down); PMID 32580769
- PARD6B (par-6 family cell polarity regulator beta): ExTRI2; PMID 24009315, 23935527
- IGFBP4 (insulin like growth factor binding protein 4): ExTRI2, NTNU Curated (2 up, 0 down); PMID 11573961
- RNF40 (ring finger protein 40): ExTRI2; PMID 9765217
- ESRRB (estrogen related receptor beta): ExTRI2; PMID 34841430
- MVP (major vault protein): ExTRI2; PMID 25447528
- KRT7 (keratin 7): ExTRI2; PMID 33759343
- PODXL (podocalyxin like): ExTRI2, TRRUST, SIGNOR, DoRothEA_A (10 up, 2 down); PMID 15155752, 11719225, 37809648, 23502960, 11912180, 19050011, 19605546, 21390327 and 2 more
- FGF8 (fibroblast growth factor 8): GEREDB; PMID 18644985
- SPRY1 (sprouty RTK signaling antagonist 1): ExTRI2, TFactS, NTNU Curated; PMID 12882970, 18644985, 21826097
- POU4F2 (POU class 4 homeobox 2): ExTRI2, GEREDB (9 up, 0 down); PMID 12609742, 11889045
- ASCL1 (achaete-scute family bHLH transcription factor 1): ExTRI2 (3 up, 0 down); PMID 24934812, 15716344
- NR5A1 (nuclear receptor subfamily 5 group A member 1): ExTRI2, TRRUST, GEREDB, DoRothEA_A (5 up, 1 down); PMID 12130543, 19001523, 18391535, 17537799, 9590178
- STAR (steroidogenic acute regulatory protein): ExTRI2; PMID 25336526, 24571983
- IGFBP5 (insulin like growth factor binding protein 5): ExTRI2 (7 up, 0 down); PMID 28366834
- NR4A1 (nuclear receptor subfamily 4 group A member 1): ExTRI2; PMID 17537799
- CLDN11 (claudin 11): ExTRI2; PMID 24129152
- BAIAP3 (BAI1 associated protein 3): ExTRI2, TFactS (3 up, 0 down); PMID 20100814, 22587803, 12498718, 12498708
- SULF2 (sulfatase 2): ExTRI2 (2 up, 0 down); PMID 20855470, 21719793
- AURKB (aurora kinase B): ExTRI2; PMID 32761869
- SNURF (SNRPN upstream open reading frame): GEREDB; PMID 11866449
- CORO1B (coronin 1B): ExTRI2; PMID 23562652
- SOD1 (superoxide dismutase 1): ExTRI2, TFactS, SIGNOR (3 up, 0 down); PMID 9867871
- ITGAX (integrin subunit alpha X): TRRUST; PMID 9484784
- RBBP7 (RB binding protein 7, chromatin remodeling factor): ExTRI2 (3 up, 0 down); PMID 9765217, 11433396, 15798086, 12767060
- MIR203A (microRNA 203a): ExTRI2 (3 up, 0 down); PMID 32021456
- TNF (tumor necrosis factor): ExTRI2; PMID 34697144
- PDGFRA (platelet derived growth factor receptor alpha): ExTRI2 (2 up, 1 down); PMID 21516490, 21343363, 23418471
- ITGA4 (integrin subunit alpha 4): GEREDB; PMID 16920711
- EPO (erythropoietin): ExTRI2 (7 up, 0 down); PMID 16467207, 32393787
- SDC1 (syndecan 1): ExTRI2 (7 up, 0 down); PMID 8895526, 10211120, 21803694
- SRY (sex determining region Y): ExTRI2, TRRUST (7 up, 1 down); PMID 11278460, 9815658, 12970737, 15665984, 19549635, 11990794, 18445271, 19457926 and 1 more
- IFI16 (interferon gamma inducible protein 16): ExTRI2; PMID 18231640
- VDR (vitamin D receptor): ExTRI2, TRRUST, DoRothEA_A (15 up, 0 down); PMID 23362234, 11050081, 11773605, 11373341
- NAB2 (NGFI-A binding protein 2): ExTRI2 (2 up, 0 down); PMID 29152069
- RB1 (RB transcriptional corepressor 1): ExTRI2 (2 up, 0 down); PMID 23936312
- JUN (Jun proto-oncogene, AP-1 transcription factor subunit): TRRUST; PMID 20842112
- HBEGF (heparin binding EGF like growth factor): ExTRI2, TRRUST (2 up, 0 down); PMID 22641673, 17430890
- INHA (inhibin subunit alpha): ExTRI2, TFactS (5 up, 0 down); PMID 23326390, 35757683
- LEF1 (lymphoid enhancer binding factor 1): ExTRI2 (3 up, 0 down); PMID 24803588, 21663736
- ETS1 (ETS proto-oncogene 1, transcription factor): ExTRI2, HTRI, TRRUST, NTNU Curated, DoRothEA_A (7 up, 0 down); PMID 18212735, 20842112
- IL6 (interleukin 6): ExTRI2; PMID 35101092
- EPHA2 (EPH receptor A2): ExTRI2; PMID 29024629
- NTRK3 (neurotrophic receptor tyrosine kinase 3): ExTRI2 (2 up, 0 down); PMID 33229458
- NTRK2 (neurotrophic receptor tyrosine kinase 2): ExTRI2 (7 up, 0 down); PMID 16264195
- CDKN1A (cyclin dependent kinase inhibitor 1A): ExTRI2, TRRUST, NTNU Curated, DoRothEA_A (15 up, 1 down); PMID 18202757, 17160023, 10224085, 11278547, 18644985, 15184045, 9108440, 11919196 and 3 more
- PTEN (phosphatase and tensin homolog): ExTRI2; PMID 33603394
- IL2RB (interleukin 2 receptor subunit beta): ExTRI2, TRRUST, TFactS, DoRothEA_A; PMID 11960373, 22587803, 33110919
- NEIL3 (nei like DNA glycosylase 3): ExTRI2 (3 up, 0 down); PMID 36546838
- IRF7 (interferon regulatory factor 7): ExTRI2; PMID 23900076
- DUSP6 (dual specificity phosphatase 6): ExTRI2, GEREDB, NTNU Curated (5 up, 0 down); PMID 18644985
- DNMT3L (DNA methyltransferase 3 like): GOA; PMID 23042785
- BCL2 (BCL2 apoptosis regulator): ExTRI2, TRRUST, TFactS, NTNU Curated, DoRothEA_A (10 up, 6 down); PMID 12644474, 7585606, 10406804, 28955841, 17095724, 14767530, 24257751, 16760668 and 13 more
- GSK3B (glycogen synthase kinase 3 beta): ExTRI2; PMID 14666652
- ALDH1A1 (aldehyde dehydrogenase 1 family member A1): ExTRI2 (3 up, 2 down); PMID 34846543, 37506864, 28677722
- NES (nestin): ExTRI2, GEREDB (4 up, 0 down); PMID 18212735, 17912546, 16614054, 20066433
- TBL1Y (transducin beta like 1 Y-linked): ExTRI2; PMID 26071132
- AREG (amphiregulin): ExTRI2, SIGNOR (8 up, 0 down); PMID 10490105, 19416806, 17095724, 18644985, 14736876, 11494130
- CCNA1 (cyclin A1): ExTRI2 (3 up, 0 down); PMID 31436300
- KLF15 (KLF transcription factor 15): ExTRI2; PMID 30143559
- NPHS1 (NPHS1 adhesion molecule, nephrin): ExTRI2, TRRUST, SIGNOR, NTNU Curated, DoRothEA_A (21 up, 3 down); PMID 15504938, 23768159, 15579507, 16631587, 21980157, 25145932, 22216009, 21187647 and 11 more
- LRRC15 (leucine rich repeat containing 15): ExTRI2; PMID 22587803, 12923058
- SLC29A4 (solute carrier family 29 member 4): ExTRI2, SIGNOR, NTNU Curated (4 up, 0 down); PMID 18523561
- EGR1 (early growth response 1): ExTRI2, TFactS, GOA, NTNU Curated (8 up, 9 down); PMID 7609158, 7926762, 8530399, 10999739, 12802290, 8875984, 35610319, 25617744 and 2 more
- CYP11A1 (cytochrome P450 family 11 subfamily A member 1): ExTRI2; PMID 24571983
- AXIN2 (axin 2): ExTRI2; PMID 21663736
- THBS4 (thrombospondin 4): ExTRI2; PMID 37291944
- NOS2 (nitric oxide synthase 2): ExTRI2; PMID 12911284
- IL2RG (interleukin 2 receptor subunit gamma): ExTRI2; PMID 33110919
- SHMT1 (serine hydroxymethyltransferase 1): ExTRI2; PMID 28288142
- CDKN1B (cyclin dependent kinase inhibitor 1B): ExTRI2; PMID 15907324
- ACTA1 (actin alpha 1, skeletal muscle): ExTRI2; PMID 30135315
- COL4A1 (collagen type IV alpha 1 chain): ExTRI2 (3 up, 0 down); PMID 23325811, 27990711
- ADGRE5 (adhesion G protein-coupled receptor E5): ExTRI2, TRRUST (2 up, 0 down); PMID 22313360
- COL4A2 (collagen type IV alpha 2 chain): ExTRI2 (2 up, 0 down); PMID 23325811
- VEGFA (vascular endothelial growth factor A): ExTRI2, TRRUST, GEREDB, NTNU Curated (14 up, 4 down); PMID 20871039, 16572586, 17127464, 22030397, 24810959, 16291795, 26117027, 20063154 and 7 more
- AKT1 (AKT serine/threonine kinase 1): ExTRI2 (3 up, 1 down); PMID 24228711, 32419643, 25474318
- GDNF (glial cell derived neurotrophic factor): ExTRI2; PMID 27442016, 16291795, 14673635
- IL2 (interleukin 2): ExTRI2; PMID 33110919
- IL10 (interleukin 10): ExTRI2, CytReg, GEREDB (9 up, 0 down); PMID 20974136, 20651376
- GNRH1 (gonadotropin releasing hormone 1): ExTRI2; PMID 25617744
- MEG3 (maternally expressed 3): ExTRI2 (2 up, 0 down); PMID 28400619
- ANGPT2 (angiopoietin 2): ExTRI2; PMID 20811903
- CCND1 (cyclin D1): ExTRI2 (8 up, 0 down); PMID 16912181, 23936312, 25681586, 21663736, 17599043, 12127961
- SLC2A1 (solute carrier family 2 member 1): ExTRI2 (3 up, 0 down); PMID 34478711, 37081638
- VLDLR (very low density lipoprotein receptor): ExTRI2 (3 up, 0 down); PMID 37081638, 32098869
- SF1 (splicing factor 1): ExTRI2 (8 up, 3 down); PMID 27888191, 24451388, 17537799, 19457926
- SMAD3 (SMAD family member 3): ExTRI2, TRRUST, NTNU Curated, DoRothEA_A (2 up, 0 down); PMID 20842112
- ABCC1 (ATP binding cassette subfamily C member 1 (ABCC1 blood group)): ExTRI2; PMID 11601201
- BMP4 (bone morphogenetic protein 4): ExTRI2; PMID 31624071, 24803588
- DNMT3A (DNA methyltransferase 3 alpha): ExTRI2, TRRUST, GOA, SIGNOR (6 up, 0 down); PMID 23042785
- CX3CL1 (C-X3-C motif chemokine ligand 1): ExTRI2, TRRUST, CytReg; PMID 17430890
- ODC1 (ornithine decarboxylase 1): ExTRI2, TRRUST, TFactS, DoRothEA_A (3 up, 1 down); PMID 8604351
- HSPA4 (heat shock protein family A (Hsp70) member 4): ExTRI2; PMID 9553041
- KIRREL2 (kirre like nephrin family adhesion molecule 2): ExTRI2 (2 up, 0 down); PMID 21980157
- BCL2L1 (BCL2 like 1): ExTRI2, GEREDB (6 up, 2 down); PMID 16912181, 22898820, 24190574, 26090994
- NDRG2 (NDRG family member 2): ExTRI2, TRRUST, GEREDB (5 up, 0 down); PMID 17688410
- ALDH1A2 (aldehyde dehydrogenase 1 family member A2): ExTRI2 (7 up, 1 down); PMID 21343363, 28677722, 20185795, 18028902, 21311046, 21663736
- AMH (anti-Mullerian hormone): ExTRI2, TRRUST, TFactS, NTNU Curated, DoRothEA_A (14 up, 2 down); PMID 11097782, 15383177, 9815658, 12855602, 18445271, 9590178, 12151099, 11259267 and 5 more
- KDR (kinase insert domain receptor): ExTRI2 (4 up, 0 down); PMID 29042436
- FGF9 (fibroblast growth factor 9): ExTRI2; PMID 19549635
- PTPN5 (protein tyrosine phosphatase non-receptor type 5): ExTRI2; PMID 37291944
- NEUROG1 (neurogenin 1): ExTRI2; PMID 15716344
- NR0B1 (nuclear receptor subfamily 0 group B member 1): ExTRI2, GEREDB (6 up, 0 down); PMID 10022915, 12151099
- ERBB2 (erb-b2 receptor tyrosine kinase 2): ExTRI2 (3 up, 0 down); PMID 24596380, 20204298
- CCND2 (cyclin D2): ExTRI2; PMID 21663736

Repressed targets (117):
- ID4 (inhibitor of DNA binding 4): ExTRI2; PMID 19957534
- SRSF1 (serine and arginine rich splicing factor 1): ExTRI2 (4 up, 1 down); PMID 30641926
- IGFBP1 (insulin like growth factor binding protein 1): ExTRI2 (2 up, 1 down); PMID 28977591, 32098869, 34692659
- EGFR (epidermal growth factor receptor): ExTRI2, TRRUST, GEREDB, NTNU Curated, DoRothEA_A (6 up, 19 down); PMID 9291179, 20944147, 11071895, 7588596, 22587803, 9040935, 19321755, 19014381 and 3 more
- MEOX2 (mesenchyme homeobox 2): ExTRI2; PMID 15579438
- CIDEA (cell death inducing DFFA like effector a): ExTRI2; PMID 34846543
- ACTA2 (actin alpha 2, smooth muscle): ExTRI2 (0 up, 2 down); PMID 21985433, 24265486
- PAX2 (paired box 2): ExTRI2, TRRUST, SIGNOR, NTNU Curated, DoRothEA_A (0 up, 19 down); PMID 9738017, 9916932, 7720589, 21378168, 19401348, 22587803, 29357419, 8827071 and 3 more
- CPT1B (carnitine palmitoyltransferase 1B): ExTRI2 (0 up, 2 down); PMID 34846543
- UBE2I (ubiquitin conjugating enzyme E2 I): TRRUST, TFactS, DoRothEA_A (0 up, 2 down); PMID 8798754
- CAMP (cathelicidin antimicrobial peptide): TRRUST; PMID 12213901
- PLAT (plasminogen activator, tissue type): ExTRI2 (1 up, 3 down); PMID 24747176, 19747485, 19067769
- CSF1 (colony stimulating factor 1): ExTRI2, TFactS, CytReg (1 up, 3 down); PMID 8407965
- SYNPO (synaptopodin): ExTRI2; PMID 25145932, 12119471

Regulator: WT1 (WT1 transcription factor)
